Primary immunodeficiency - Homo sapiens (human)
KEGG pathway hsa05340
Organism: Homo sapiens (human) (Eukaryotes > Animals > Mammals > Primates)
Class: Human Diseases > Immune disease

Primary immunodeficiencies (PIs) are a heterogeneous group of disorders, which affect cellular and humoral immunity or non-specific host defense mechanisms mediated by complement proteins, and cells such as phagocytes and natural killer (NK) cells. These disorders of the immune system cause increased susceptibility to infection, autoimmune disease, and malignancy. Most of PIs are due to genetic defects that affect cell maturation or function at different levels during hematopoiesis. Disruption of the cellular immunity is observed in patients with defects in T cells or both T and B cells. These cellular immunodeficiencies comprise 20% of all PIs. Disorders of humoral immunity affect B-cell differentiation and antibody production. They account for 70% of all PIs.

Genes:
  ADA (100): adenosine deaminase [K01488; EC 3.5.4.4]
  IGH (102723407): immunoglobulin heavy variable 4-38-2-like [K06856]
  TNFRSF13C (115650): TNF receptor superfamily member 13C [K05151]
  TNFRSF13B (23495): TNF receptor superfamily member 13B [K05150]
  BLNK (29760): B cell linker [K07371]
  ICOS (29851): inducible T cell costimulator [K06713]
  AIRE (326): autoimmune regulator [K10603]
  IGLL1 (3543): immunoglobulin lambda like polypeptide 1 [K06554]
  IL2RG (3561): interleukin 2 receptor subunit gamma [K05070]
  IL7R (3575): interleukin 7 receptor [K05072]
  JAK3 (3718): Janus kinase 3 [K11218; EC 2.7.10.2]
  LCK (3932): LCK proto-oncogene, Src family tyrosine kinase [K05856; EC 2.7.10.2]
  CIITA (4261): class II major histocompatibility complex transactivator [K08060; EC 2.7.11.1]
  AICDA (57379): activation induced cytidine deaminase [K10989; EC 3.5.4.38]
  PTPRC (5788): protein tyrosine phosphatase receptor type C [K06478; EC 3.1.3.48]
  RAG1 (5896): recombination activating 1 [K10628; EC 2.3.2.27]
  RAG2 (5897): recombination activating 2 [K10988]
  RFX5 (5993): regulatory factor X5 [K08061]
  RFXAP (5994): regulatory factor X associated protein [K08063]
  DCLRE1C (64421): DNA cross-link repair 1C [K10887; EC 3.1.-.-]
  TAP1 (6890): transporter 1, ATP binding cassette subfamily B member [K05653; EC 7.4.2.14]
  TAP2 (6891): transporter 2, ATP binding cassette subfamily B member [K05654; EC 7.4.2.14]
  BTK (695): Bruton tyrosine kinase [K07370; EC 2.7.10.2]
  UNG (7374): uracil DNA glycosylase [K03648; EC 3.2.2.27]
  ZAP70 (7535): zeta chain of T cell receptor associated protein kinase 70 [K07360; EC 2.7.10.2]
  ORAI1 (84876): ORAI calcium release-activated calcium modulator 1 [K16056]
  IKBKG (8517): inhibitor of nuclear factor kappa B kinase regulatory subunit gamma [K07210]
  RFXANK (8625): regulatory factor X associated ankyrin containing protein [K08062]
  CD3D (915): CD3 delta subunit of T-cell receptor complex [K06450]
  CD3E (916): CD3 epsilon subunit of T-cell receptor complex [K06451]
  CD4 (920): CD4 molecule [K06454]
  CD8A (925): CD8 subunit alpha [K06458]
  CD8B (926): CD8 subunit beta [K06459]
  CD8B2 (927): CD8B family member 2 [K06459]
  CD19 (930): CD19 molecule [K06465]
  CD40 (958): CD40 molecule [K03160]
  CD40LG (959): CD40 ligand [K03161]
  CD79A (973): CD79a molecule [K06506]

Diseases:
  Primary immunodeficiency disease (H01725)

Drugs:
  Cedelizumab (USAN/INN); Elapegademase (USAN/INN)

Related pathways:
  Hematopoietic cell lineage; T cell receptor signaling pathway; B cell receptor signaling pathway

References:
  Cunningham-Rundles C and Ponda PP. Molecular defects in T- and B-cell primary immunodeficiency diseases. Nat Rev Immunol 5:880-92 (2005) doi:10.1038/nri1713
  Ballow M. Primary immunodeficiency disorders: antibody deficiency. J Allergy Clin Immunol 109:581-91 (2002) doi:10.1067/mai.2002.122466
  Marodi L and Notarangelo LD. Immunological and genetic bases of new primary immunodeficiencies. Nat Rev Immunol 7:851-61 (2007) doi:10.1038/nri2195
  Geha RS et al. Primary immunodeficiency diseases: an update from the International Union of Immunological Societies Primary Immunodeficiency Diseases Classification Committee. J Allergy Clin Immunol 120:776-94 (2007) doi:10.1016/j.jaci.2007.08.053
  Fischer A. Human primary immunodeficiency diseases. Immunity 27:835-45 (2007) doi:10.1016/j.immuni.2007.11.012
  Fischer A. Human primary immunodeficiency diseases: a perspective. Nat Immunol 5:23-30 (2004) doi:10.1038/ni1023
  Buckley RH. Primary immunodeficiency diseases due to defects in lymphocytes. N Engl J Med 343:1313-24 (2000) doi:10.1056/NEJM200011023431806
  Fischer A et al. Severe combined immunodeficiency. A model disease for molecular immunology and therapy. Immunol Rev 203:98-109 (2005) doi:10.1111/j.0105-2896.2005.00223.x
  de Villartay JP et al. The mechanisms of immune diversification and their disorders. Nat Rev Immunol 3:962-72 (2003) doi:10.1038/nri1247
